3-isopropylmalate dehydratase (LEU1, YGL009C, UniProt P07264); also called Alpha-IPM isomerase, IPMI, Isopropylmalate isomerase

Organism: Saccharomyces cerevisiae S288C
EC: 4.2.1.33
General function: Involved in 3-isopropylmalate dehydratase activity
Specific function: Catalyzes the isomerization between 2-isopropylmalate and 3-isopropylmalate, via the formation of 2-isopropylmaleate

Pathways
Citric Acid Cycle 1434561204 (PW000970); TCA Cycle (PW002377); Valine, leucine and isoleucine biosynthesis (ec00290)

Reactions
water + 2-Isopropylmaleic acid <=> 2-Isopropylmalic acid
3-Isopropylmalate <=> water + 2-Isopropylmaleic acid

Metabolites
2-Isopropylmalic acid; 3-Isopropylmalate; 2-Isopropylmaleic acid; water

Gene Ontology
Component: macromolecular complex; protein complex; 3-isopropylmalate dehydratase complex
Function: binding; metal cluster binding; iron-sulfur cluster binding; carbon-oxygen lyase activity; hydro-lyase activity; 4 iron, 4 sulfur cluster binding; catalytic activity; lyase activity; 3-isopropylmalate dehydratase activity
Process: cellular amino acid metabolic process; cellular amino acid biosynthetic process; branched chain family amino acid metabolic process; leucine metabolic process; metabolic process; leucine biosynthetic process; cellular metabolic process; cellular amino acid and derivative metabolic process

References
PMID 1840714, PMID 9169869, PMID 6323436, PMID 1882553, PMID 14562106, PMID 15665377, PMID 17330950, PMID 17287358, PMID 17563356, PMID 18407956